L-proline biosynthesis in Corynebacterium glutamicum (strain ATCC 13032 / DSM 20300 / JCM 1318 / BCRC 11384 / CCUG 27702 / LMG 3730 / NBRC 12168 / NCIMB 10025 / NRRL B-2784 / 534)

Class: Amino-acid biosynthesis

Sub-pathway: L-glutamate 5-semialdehyde from L-glutamate
Step 1 of 2: Glutamate 5-kinase, gene proB (Cgl2356), UniProt P0C1E2, EC 2.7.2.11
  L-glutamate + ATP = L-glutamyl 5-phosphate + ADP [RHEA:14877]
  Location: Cytoplasm
  Evidence for the pathway: by sequence model
Step 2 of 2: Gamma-glutamyl phosphate reductase, gene proA (Cgl2354), UniProt P0C1E0, EC 1.2.1.41
  L-glutamate 5-semialdehyde + phosphate + NADP(+) = L-glutamyl 5-phosphate + NADPH + H(+) [RHEA:19541]
  Location: Cytoplasm
  Evidence for the pathway: by sequence model

Sub-pathway: L-proline from L-glutamate 5-semialdehyde
Step 1 of 1: Pyrroline-5-carboxylate reductase, gene proC (Cgl0410), UniProt P0C1E4, EC 1.5.1.2
  L-proline + NADP(+) = (S)-1-pyrroline-5-carboxylate + NADPH + 2 H(+) [RHEA:14109]
  L-proline + NAD(+) = (S)-1-pyrroline-5-carboxylate + NADH + 2 H(+) [RHEA:14105]
  Location: Cytoplasm
  Function: Catalyzes the reduction of 1-pyrroline-5-carboxylate (PCA) to L-proline.
  Evidence for the pathway: by sequence model
